Pathway: L-methionine biosynthesis via de novo pathway
Organism: Klebsiella pneumoniae subsp. pneumoniae (strain ATCC 700721 / MGH 78578)

Class: Amino-acid biosynthesis

Sub-pathway: L-methionine from L-homocysteine (MetE route)
Step 1 of 1: 5-methyltetrahydropteroyltriglutamate--homocysteine methyltransferase, gene metE (KPN78578_42690), UniProt A6TGK9, EC 2.1.1.14
  5-methyltetrahydropteroyltri-L-glutamate + L-homocysteine = tetrahydropteroyltri-L-glutamate + L-methionine [RHEA:21196]
  Cofactors: Zn(2+)
  Evidence for the pathway: by sequence model

Sub-pathway: O-succinyl-L-homoserine from L-homoserine
Step 1 of 1: Homoserine O-succinyltransferase, gene metAS (KPN78578_43250), UniProt A6TGR5, EC 2.3.1.46
  L-homoserine + succinyl-CoA = O-succinyl-L-homoserine + CoA [RHEA:22008]
  Location: Cytoplasm
  Evidence for the pathway: by sequence model
